Organism: Homo sapiens
Source: DisGeNet, disease

Members (8):
- DDB2, ERCC2, ERCC3, ERCC4, ERCC5, POLH, XPA, XPC

Category: Xeroderma Pigmentosum